Tylosin tartrate (USP)
KEGG drug D10033

Properties
Formula: C46H77NO17. C4H6O6
Exact mass: 1065.5356
Mol weight: 1066.19

Efficacy
Antibacterial (veterinary), Protein biosynthesis inhibitor

Targets
50S ribosomal subunit

Pathways of the targets
Ribosome (ko03010)

Interactions
Drug interaction

Class
Antibacterial
DG01551  Macrolide antibiotic
DG01876  16-Membered ring macrolide antibiotic

Classification
Drug groups > Antibacterial > DG01551  Macrolide antibiotic > DG01876  16-Membered ring macrolide antibiotic > DG01436  Tylosin
Antimicrobials > Antibacterials > Protein biosynthesis inhibitor > Macrolide

Comment
Chemical structure group: DG01436

Cross-references
CAS: 1405-54-5
PubChem: 135626753
ChEBI: 201423
LigandBox: D10033
